A KEGG ortholog group

[Reactions catalysed]
  trans,trans-Farnesyl diphosphate + Protein-cysteine <=> S-Farnesyl protein + Diphosphate (R09844)

[Pathways]
  Terpenoid backbone biosynthesis (map00900)
  Biosynthesis of secondary metabolites (map01110)

[Functional classification]
  KEGG Orthology (KO) > Brite Hierarchies > Protein families: metabolism > Prenyltransferases
  Enzymes > 2. Transferases > 2.5  Transferring alkyl or aryl groups, other than methyl groups > 2.5.1  Transferring alkyl or aryl groups, other than methyl groups (only sub-subclass identified to date) > 2.5.1.58  protein farnesyltransferase
  Enzymes > 2. Transferases > 2.5  Transferring alkyl or aryl groups, other than methyl groups > 2.5.1  Transferring alkyl or aryl groups, other than methyl groups (only sub-subclass identified to date) > 2.5.1.59  protein geranylgeranyltransferase type I
  Prenyltransferases > Protein prenylation > Farnesyltransferase/geranylgeranyltransferase 1

The ortholog described above: protein farnesyltransferase/geranylgeranyltransferase type-1 subunit alpha
KEGG ortholog K05955
Symbol: FNTA
EC: 2.5.1.58, 2.5.1.59

[Genes in model organisms]
  Homo sapiens (human): FNTA
  Mus musculus (house mouse): Fnta
  Drosophila melanogaster (fruit fly): Fnta
  Caenorhabditis elegans (nematode): fnta-1
  Saccharomyces cerevisiae (budding yeast): RAM2
  Arabidopsis thaliana (thale cress): FTA
  Rattus norvegicus (rat): Fnta
  Danio rerio (zebrafish): fnta
  Schizosaccharomyces pombe (fission yeast): cwp1
  Oryza sativa japonica (Japanese rice): 4347566

[Cross-references]
  GO: 0004660 0004662

[References]
  Mazur P et al. Purification of geranylgeranyltransferase I from Candida albicans and cloning of the CaRAM2 and CaCDC43 genes encoding its subunits. Microbiology 145 ( Pt 5):1123-35 (1999) doi:10.1099/13500872-145-5-1123
